Participants:
- ent-copalyl diphosphate [5β,9α,10α-labda-8(20),13-dien-15-yl diphosphate(3−)]: CHEBI:58553; formula C20H33O7P2, charge -3; SMILES C=C1CC[C@@H]2C(C)(C)CCC[C@@]2(C)[C@@H]1CC/C(C)=C/COP(=O)([O-])OP(=O)([O-])[O-]
- ent-(12E)-labda-8(17),12,14-triene: CHEBI:231828; formula C20H32, charge 0; SMILES C=C/C(C)=C/C[C@@H]1C(=C)CC[C@@H]2C(C)(C)CCC[C@@]12C
- diphosphate [diphosphate(3−)]: CHEBI:33019; formula HO7P2, charge -3; SMILES O=P([O-])([O-])OP(=O)([O-])O
Reaction SMILES (left to right): [H][C@]12CCC(=C)[C@@H](CC/C(C)=C/COP(=O)([O-])OP(=O)([O-])[O-])[C@]1(C)CCCC2(C)C>>[H][C@]12CCC(=C)[C@@H](C/C=C(\C)C=C)[C@]1(C)CCCC2(C)C.O=P([O-])([O-])OP(=O)([O-])O
Status: approved, chemically balanced.

Enzymes curated in Swiss-Prot (1 proteins, 1 organisms):
- Ricinus communis (Castor bean): KSL3, Ent-sandaracopimaradiene synthase KSL3, chloroplastic (B9SIL7; physiological direction left-to-right; experimental; PMID:24810014)

Literature: PMID:24810014

These participants make up RHEA:81223: ent-copalyl diphosphate = ent-(12E)-labda-8(17),12,14-triene + diphosphate
